Azithromycin Action Pathway (SMP0000247, PW000345)

Organism: Homo sapiens
Category: Metabolite Pathway / Drug Action

Description:
Azithromycin, trade names include Zithromax and Azithrocin, is a semisynthetic azalide derived from erythromycin. Azalides are part of the macrolide antibiotic class. Azithromycin targets protein synthesis of bacteria by binding to the 50S subunit of the bacterial ribosome to inhibit mRNA translation and prevent bacteria growth. Macrolides are broad spectrum antibiotics. It is prescribed to treat bacterial infections including: sexually transmitted infections like chlamydia, pneumonia, strep throat, ear infections, sinusitis and more.

Reactions:
1. Adenosine triphosphate => Adenosine monophosphate + Pyrophosphate

Regulation:
Inhibition (-): Bacterial Ribosome (rplS); Azithromycin; Azithromycin inhibition of Bacterial Ribosome

Linked pathways:
Azithromycin inhibition of Bacterial Ribosome

Proteins:
Bacterial Ribosome (rplS, P0A7K6)

Metabolites:
Adenosine monophosphate; Adenosine triphosphate; Azithromycin; Pyrophosphate

References:
PMID 24794904